Pathway figure: 5-ALA Is a Potent Lactate Dehydrogenase Inhibitor but Not a Substrate: Implications for Cell Glycolysis and New Avenues in 5-ALA-Mediated Anticancer Action
Paper: 5-ALA Is a Potent Lactate Dehydrogenase Inhibitor but Not a Substrate: Implications for Cell Glycolysis and New Avenues in 5-ALA-Mediated Anticancer Action. Mantas Grigalavicius, et al. Cancers (Basel). 2022 Aug;14(16):4003. PMC9406570, SF1

Caption: (A) Abridged glycolysis pathway in normal and cancer cells, illustrating the Warburg effect. (Β) Structures of the LDH substrates (pyruvate and lactate), the substrate-like inhibitors (OXM and TART), and the 5-ALA employed in the present study.
